Reaction: H+ + NADPH + Hexanoyl-CoA + Malonyl-CoA <-> NADP+ + CO2 + Coenzyme A + Long-chain fatty acid (SABIO-RK)

Gallus gallus: fatty-acid synthase (EC 2.3.1.85).
  H+ + NADPH + Hexanoyl-CoA + Malonyl-CoA => NADP+ + CO2 + Coenzyme A + Long-chain fatty acid; rate law Michaelis-Menten; pH 6.5, 25 °C; concentration(unknown compound) 0.08 mg/ml, concentration(NADPH) 0.000112 M, concentration(Hexanoyl-CoA) 0 to 0.003 M, Km(Hexanoyl-CoA) 0.00195 M, Vmax 9.333e-06 mol s^-1 g^-1, concentration(Malonyl-CoA) 6e-05 M
Rattus norvegicus: fatty-acid synthase (EC 2.3.1.85).
  Malonyl-CoA + NADPH + H+ + Hexanoyl-CoA => NADP+ + Long-chain fatty acid + Coenzyme A + CO2; rate law Michaelis-Menten; pH 6.5, 25 °C; concentration(Malonyl-CoA) 6e-05 M, Km(Hexanoyl-CoA) 6.8e-05 M, Vmax 1.658e-05 mol s^-1 g^-1, concentration(unknown compound) 0.08 mg/ml, concentration(Hexanoyl-CoA) 0 to 0.000105 M, concentration(NADPH) 0.000112 M
Saccharomyces cerevisiae: fatty-acyl-CoA synthase (EC 2.3.1.86).
  NADPH + Hexanoyl-CoA + Malonyl-CoA + H+ => NADP+ + CO2 + Coenzyme A + Long-chain fatty acid; rate law Michaelis-Menten; pH 6.5, 25 °C; concentration(unknown compound) 0.04 mg/ml, concentration(NADPH) 0.000115 M, Vmax 1.667e-05 mol s^-1 g^-1, concentration(Hexanoyl-CoA) 0 to 0.0003 M, Km(Hexanoyl-CoA) 0.000175 M, concentration(Malonyl-CoA) 7e-05 M